Complex: Serine-palmitoyltransferase (SPTLC1, SPTLC2) complex
Species: Homo sapiens
Database: CORUM
Description: Serine-palmitoyltransferase (SPT) catalyzes the rate-limiting step of the de novo synthesis of sphingolipids.
Synonyms: LCB1-LCB2 complex; SPT complex
Functions: palmitoyltransferase complex; endoplasmic reticulum; palmitoyltransferase activity; sphingolipid biosynthetic process
Cell line: Hek293 cells; HepG2 cells
Purification: affinity technology
Reference: PMID 17023427

Subunits (2):
- SPTLC1 (serine palmitoyltransferase long chain base subunit 1): Serine palmitoyltransferase 1
- SPTLC2 (serine palmitoyltransferase long chain base subunit 2): Serine palmitoyltransferase 2
